Dronabinol
Rodentia, Comparative Toxicogenomics Database, MeSH D013759

Dronabinol results in increased expression of mRNA:
- OPRD1 (PMID 9771917)

Interactions in context:
- Pertussis Toxin inhibits the reaction [Dronabinol results in increased expression of OPRD1 mRNA] (PMID 9771917)
- Rimonabant inhibits the reaction [Dronabinol results in increased expression of OPRD1 mRNA] (PMID 9771917)
